Terpenoid biosynthesis in Vitex agnus-castus (Chaste tree)

Class: Secondary metabolite biosynthesis

Member: Labd-13Z-ene-9,15,16-triol synthase, chloroplastic, gene CYP76BK1, UniProt A0A2K9RG08, EC 1.14.-.-
  peregrinol + reduced [NADPH--hemoprotein reductase] + O2 => labd-13Z-ene-9,15,16-triol + oxidized [NADPH--hemoprotein reductase] + H2O + H(+) [RHEA:62192] PMID:29315936
  Location: Plastid, chloroplast membrane; Single-pass membrane protein
  Evidence for the pathway: curator inference (PMID:29315936, PMID:30468448)
Member: Peregrinol diphosphate synthase TPS1, chloroplastic, gene TPS1, UniProt A0A2K9RFZ7, EC 4.2.1.174
  (2E,6E,10E)-geranylgeranyl diphosphate + H2O => peregrinol diphosphate [RHEA:54652] PMID:29315936
  Cofactors: Mg(2+)
  Location: Plastid, chloroplast
  Evidence for the pathway: curator inference (PMID:29315936, PMID:30468448)
Member: Class I diterpene synthase 2, chloroplastic, gene TPS2, UniProt A0A2K9RFZ2, EC 4.2.3.-, 4.2.3.189
  9alpha-copalyl diphosphate + H2O => (13S)-vitexifolin A + diphosphate [RHEA:40027] PMID:29315936
  peregrinol diphosphate => (13R)-9,13-epoxylabd-14-ene + diphosphate [RHEA:54512] PMID:29315936
  peregrinol diphosphate + H2O => viteagnusin D + diphosphate [RHEA:62180] PMID:29315936
  Cofactors: Mg(2+)
  Location: Plastid, chloroplast
  Evidence for the pathway: curator inference (PMID:29315936, PMID:30468448)
Member: Syn-copalyl diphosphate synthase TPS3, chloroplastic, gene TPS3, UniProt A0A2K9RFZ8, EC 5.5.1.14
  (2E,6E,10E)-geranylgeranyl diphosphate => 9alpha-copalyl diphosphate [RHEA:25524] PMID:29315936
  Cofactors: Mg(2+)
  Location: Plastid, chloroplast
  Evidence for the pathway: curator inference (PMID:29315936, PMID:30468448)
Member: Kolavenyl diphosphate synthase TPS5, chloroplastic, gene TPS5, UniProt A0A2K9RG07, EC 5.5.1.29
  (2E,6E,10E)-geranylgeranyl diphosphate => (+)-kolavenyl diphosphate [RHEA:54676] PMID:29315936
  Cofactors: Mg(2+)
  Location: Plastid, chloroplast
  Function: Involved in the biosynthesis of labdane-type diterpenoid including cleroda-dienols, and peregrinol lactones and furan derivatives, dopaminergic diterpenoids that can bind to dopamine receptors in the human pituitary gland, have probably ability to lower prolactin levels, and are used to treat menstrual cycle disorders (e.g. premenstrual syndrome and mastodynia) (Probable). Terpene synthase that produces kolavenyl diphosphate from geranylgeranyl diphosphate (GGPP) (PubMed:29315936).
  Evidence for the pathway: curator inference (PMID:29315936, PMID:30468448)
Member: Class I diterpene synthase TPS6, chloroplastic, gene TPS6, UniProt A0A2K9RFZ9, EC 4.2.3.-
  peregrinol diphosphate => labd-13(16),14-diene-9-ol + diphosphate [RHEA:62184] PMID:29315936
  9alpha-copalyl diphosphate => syn-isopimara-7,15-diene + diphosphate [RHEA:62188] PMID:29315936
  Cofactors: Mg(2+)
  Location: Plastid, chloroplast
  Evidence for the pathway: curator inference (PMID:29315936, PMID:30468448)
